MNXR182418: NAD(P)H dehydrogenase (plastoquinone)

Reaction: NADP(+) + plastoquinol A = plastoquinone-9 + NADPH
Not balanced or not checked.
Compounds:
- NADP(+) (MNXM5; chebi:58349), C21H25N7O17P3, charge -3, SMILES NC(=O)C1=CC=C[N+]([C@@H]2O[C@H](COP(=O)([O-])OP(=O)([O-])OC[C@H]3O[C@@H](N4C=NC5=C4N=CN=C5N)[C@H](OP(=O)([O-])[O-])[C@@H]3O)[C@@H](O)[C@H]2O)=C1
- plastoquinol A (MNXM680680; seedM:cpd29046)
- plastoquinone-9 (MNXM732531; chebi:28377), C53H80O2, charge 0, SMILES CC(C)=CCC/C(C)=C/CC/C(C)=C/CC/C(C)=C/CC/C(C)=C/CC/C(C)=C/CC/C(C)=C/CC/C(C)=C/CC/C(C)=C/CC1=CC(=O)C(C)=C(C)C1=O
- NADPH (MNXM738702; chebi:57783), C21H26N7O17P3, charge -4, SMILES NC(=O)C1=CN([C@@H]2O[C@H](COP(=O)([O-])OP(=O)([O-])OC[C@H]3O[C@@H](N4C=NC5=C4N=CN=C5N)[C@H](OP(=O)([O-])[O-])[C@@H]3O)[C@@H](O)[C@H]2O)C=CC1
EC numbers: 1.6.5.2 (NAD(P)H dehydrogenase (quinone))

The same reaction in each source database:
- ModelSEED rxn37623 (NAD(P)H dehydrogenase (plastoquinone); RXN-12303.c.plantexp.CPDQT-459_NADP_NADPH_PLASTOQUINONE-9): NADPH + 3 H+ + Plastoquinone A = NADP + plastoquinol A
